Pathway: Purine metabolism
Organism: Vibrio cholerae serotype O1 (strain M66-2)

Class: Purine metabolism

Member: Nucleoside diphosphate kinase, gene ndk (VCM66_0714), UniProt C3LT09, EC 2.7.4.6
  dZDP + ATP = dZTP + ADP [RHEA:67644]
  a 2'-deoxyribonucleoside 5'-diphosphate + ATP = a 2'-deoxyribonucleoside 5'-triphosphate + ADP [RHEA:44640]
  a ribonucleoside 5'-diphosphate + ATP = a ribonucleoside 5'-triphosphate + ADP [RHEA:18113]
  Cofactors: Mg(2+)
  Location: Cytoplasm
  Evidence for the pathway: by similarity
